Synthesis of Biologically Relevant 1,2,3- and 1,3,4-Triazoles: From Classical Pathway to Green Chemistry
PMC8464795
